A biosynthetic gene cluster
Organism: Streptomyces sp. DSM 5940 (NCBI taxon 991132)
Biosynthetic class: NRPS, Type I (thioesterases npsP5 (Type I)); other, nucleoside
Locus: HQ287563.1. Evidence linking the locus to the compound: Heterologous expression
Annotation: completeness complete, quality questionable.

Genes, in cluster order
- npsA (ADY76657.1; 344 aa, - strand): transcriptional regulator
- npsB (ADY76658.1; 176 aa, - strand): N-acetyltransferase. predicted role: biosynthetic, additional
- npsC (ADY76659.1; 255 aa, + strand): phosphatase
- npsP1 (ADY76660.1; 94 aa, + strand): non-ribosomal peptide synthetase. predicted role: biosynthetic, additional; domain order PP-binding
- npsP2 (ADY76661.1; 407 aa, + strand): non-ribosomal peptide synthetase. predicted role: biosynthetic, additional; domain order Condensation_LCL
- npsD (ADY76662.1; 74 aa, + strand): MbtH-like protein. predicted role: biosynthetic, additional
- npsE (ADY76663.1; 443 aa, + strand): FAD-depending oxidoreductase. predicted role: biosynthetic, additional
- npsP3 (ADY76664.1; 851 aa, - strand): non-ribosomal peptide synthetase. predicted role: biosynthetic; domain order AMP-binding - PCP
- npsF (ADY76665.1; 121 aa, - strand): cupin 2 domain-containing protein
- npsP4 (ADY76666.1; 553 aa, - strand): non-ribosomal peptide synthetase. predicted role: biosynthetic, additional; domain order Condensation_LCL - ACP
- npsP5 (ADY76667.1; 853 aa, + strand): non-ribosomal peptide synthetase. predicted role: biosynthetic; domain order AMP-binding - PCP
- npsG (ADY76668.1; 421 aa, + strand): argininosuccinate lyase. predicted role: biosynthetic, additional
- npsH (ADY76669.1; 307 aa, + strand): homoserine kinase
- npsI (ADY76670.1; 755 aa, + strand): DABA synthase. predicted role: biosynthetic, additional; domains PALP, ATP-grasp_3, Dala_Dala_lig_C
- npsJ (ADY76671.1; 347 aa, + strand): threonine aldolase. domain order Beta_elim_lyase
- npsK (ADY76672.1; 280 aa, - strand): phenylalanine 3-hydroxylase
- npsL (ADY76673.1; 162 aa, - strand): hypothetical protein
- npsP6 (ADY76674.1; 507 aa, - strand): non-ribosomal peptide synthetase. predicted role: biosynthetic, additional; domain order AMP-binding
- npsM (ADY76675.1; 273 aa, + strand): hypothetical protein
- npsN (ADY76676.1; 350 aa, - strand): tRNA-dependent amide synthetase
- npsO (ADY76677.1; 427 aa, - strand): exporter. predicted role: transport
- npsP7 (ADY76678.1; 398 aa, + strand): non-ribosomal peptide synthetase. predicted role: biosynthetic, additional; domain order Condensation_LCL
- npsQ (ADY76679.1; 425 aa, + strand): aminotransferase. predicted role: biosynthetic, additional; domain order Aminotran_3
- npsR (ADY76680.1; 311 aa, + strand): dioxygenase. predicted role: biosynthetic, additional; domain order TauD
- npsS (ADY76681.1; 244 aa, + strand): hypothetical protein
- npsT (ADY76682.1; 112 aa, + strand): hypothetical protein
- npsU (ADY76683.1; 327 aa, + strand): FMN-depending oxidoreductase
- npsP8 (ADY76684.1; 522 aa, - strand): non-ribosomal peptide synthetase. predicted role: biosynthetic, additional; domain order AMP-binding
- npsV (ADY76685.1; 256 aa, - strand): methyltransferase

Assembly line
Modules named Unk have no recorded position, so they may be out of order or listed twice.
Module Unk03 on npsP3 (NRPS type1): adenylation selecting meta-tyrosine [Sequence-based prediction]
Module Unk05 on npsP5 (NRPS type1): adenylation selecting 2S,3S-diaminobutyric acid [Sequence-based prediction]
Module Unk06 on npsP6 (NRPS type1): adenylation selecting meta-tyrosine [Sequence-based prediction]
Module Unk08 on npsP8 (NRPS type1): adenylation selecting methionine [Sequence-based prediction]

References: doi:10.7164/antibiotics.47.595, doi:10.7164/antibiotics.42.667

This cluster makes napsamycin A, napsamycin B, napsamycin C, napsamycin D and 2 more (MIBiG BGC0000950).

Compounds
- napsamycin A: C39H48N8O12S, 852.3112 Da; SMILES CSCCC(C(NC(C(N/C=C1CC(C(N2C=CC(NC2=O)=O)O/1)O)=O)C(N(C(C3CC4=CC(O)=CC=C4CN3)=O)C)C)=O)NC(NC(C(O)=O)CC5=CC=CC(O)=C5)=O; bioactivity: Antibiotic (antibacterial); structure evidence: Mass spectrometry [doi:10.7164/antibiotics.47.595]; database ids pubchem:3037825, npatlas:NPA024711
- napsamycin B: C40H50N8O12S, 866.3269 Da; SMILES CSCCC(C(NC(C(N/C=C1CC(C(N2C=CC(NC2=O)=O)O/1)O)=O)C(N(C(C3CC4=CC(O)=CC=C4C(N3)C)=O)C)C)=O)NC(NC(C(O)=O)CC5=CC=CC(O)=C5)=O; bioactivity: Antibiotic (antibacterial); structure evidence: Mass spectrometry [doi:10.7164/antibiotics.47.595]; database ids pubchem:3037710, npatlas:NPA024712
- napsamycin C: C39H50N8O12S, 854.3269 Da; SMILES CSCCC(NC(=O)NC(CC1=CC=CC(O)=C1)C(O)=O)C(=O)NC(C(C)N(C)C(=O)C1CC2=CC(O)=CC=C2CN1)C(=O)N\C=C1\CC(O)C(O1)N1CCC(=O)NC1=O; bioactivity: Antibiotic (antibacterial); structure evidence: Mass spectrometry [doi:10.7164/antibiotics.47.595]; database ids npatlas:NPA01280, npatlas:NPA001280
- napsamycin D: C40H52N8O12S, 868.3425 Da; SMILES CSCCC(NC(=O)NC(CC1=CC=CC(O)=C1)C(O)=O)C(=O)NC(C(C)N(C)C(=O)C1CC2=CC(O)=CC=C2C(C)N1)C(=O)N\C=C1\CC(O)C(O1)N1CCC(=O)NC1=O; bioactivity: Antibiotic (antibacterial); structure evidence: Mass spectrometry [doi:10.7164/antibiotics.47.595]; database ids npatlas:NPA012755
- mureidomycin A: C38H48N8O12S, 840.3112 Da; SMILES CC([C@H](C(=O)NC=C1CC(C(O1)N2C=CC(=O)NC2=O)O)NC(=O)[C@H](CCSC)NC(=O)NC(CC3=CC(=CC=C3)O)C(=O)O)N(C)C(=O)[C@H](CC4=CC(=CC=C4)O)N; bioactivity: Antibiotic (antibacterial); structure evidence: Mass spectrometry [doi:10.7164/antibiotics.42.667]; database ids npatlas:NPA024705, npatlas:NPA024706
- mureidomycin B: C38H50N8O12S, 842.3269 Da; SMILES CC([C@H](C(=O)N/C=C/1\CC(C(O1)N2CCC(=O)NC2=O)O)NC(=O)[C@H](CCSC)NC(=O)NC(CC3=CC(=CC=C3)O)C(=O)O)N(C)C(=O)[C@H](CC4=CC(=CC=C4)O)N; bioactivity: Antibiotic (antibacterial); structure evidence: Mass spectrometry [doi:10.7164/antibiotics.42.667]; database ids pubchem:101627952, npatlas:NPA024706